MNXR203270: reaction in the MetaNetX namespace

Reaction: S-adenosyl-L-homocysteine (MNXM1102167) + N,N-dimethyldopamine (MNXM1411832) + H(+) (MNXM1) = S-adenosyl-L-methionine (MNXM1363767) + N-methyl-dopamine (MNXM52354)
Mass and charge balanced.
Compounds:
- S-adenosyl-L-homocysteine (MNXM1102167; chebi:57856), C14H20N6O5S, charge 0, SMILES NC1=NC=NC2=C1N=CN2[C@@H]1O[C@H](CSCC[C@H]([NH3+])C(=O)[O-])[C@@H](O)[C@H]1O
- N,N-dimethyldopamine (MNXM1411832; chebi:231772), C10H16NO2, charge 1, SMILES C[NH+](C)CCC1=CC(O)=C(O)C=C1
- H(+) (MNXM1; mnx:PROTON), H, charge 1, SMILES [H+]
- S-adenosyl-L-methionine (MNXM1363767; chebi:59789), C15H23N6O5S, charge 1, SMILES C[S+](CC[C@H]([NH3+])C(=O)[O-])C[C@H]1O[C@@H](N2C=NC3=C2N=CN=C3N)[C@H](O)[C@@H]1O
- N-methyl-dopamine (MNXM52354; chebi:231771), C9H14NO2, charge 1, SMILES C[NH2+]CCC1=CC(O)=C(O)C=C1

The same reaction in each source database:
- Rhea 80999: N-methyl-dopamine + S-adenosyl-L-methionine = N,N-dimethyldopamine + S-adenosyl-L-homocysteine + H(+)
